LMP013338, phosphatidylinositol-3,4,5-trisphosphate-dependent Rac exchange factor 1 (Rattus norvegicus)

Lipid-related gene in the LIPID MAPS Proteome Database (LMP013338).

Synonyms: RGD1306534;
Map Location: 3q42